MIR503 (microRNA 503)
Signalling relations curated in SPIKE. Organism: Homo sapiens.

Downstream: MIR503 inhibits (-) CCND1. Luciferase activity assay [Jiang 2009, PMID 19538740]